Organism: Homo sapiens
Category: Drug Action

Compounds and other labels in the diagram
Sirolimus

Pathway: Sirolimus Drug Metabolism Action Pathway (PW144980)